Enzyme: abieta-7,13-dien-18-al dehydrogenase
EC 1.2.1.74
Class: Oxidoreductases > Acting on the aldehyde or oxo group of donors > With NAD+ or NADP+ as acceptor
Systematic name: abieta-7,13-dien-18-al:NAD+ oxidoreductase
Also called: abietadienal dehydrogenase (ambiguous)

[Reaction]
* abieta-7,13-dien-18-al + H2O + NAD+ = abieta-7,13-dien-18-oate + NADH + H+

[Reactions in KEGG]
* Abietal + H2O + NAD+ <=> Abietate + NADH + 2 H+ (R06357)

[Substrates]
* abieta-7,13-dien-18-al; H2O; NAD+

[Products]
* abieta-7,13-dien-18-oate; NADH; H+

[Pathways]
* Diterpenoid biosynthesis (map00904)
* Metabolic pathways (map01100)
* Biosynthesis of secondary metabolites (map01110)

[Comment]
* Abietic acid is the principle component of conifer resin. This enzyme catalyses the last step of the pathway of abietic acid biosynthesis in Abies grandis (grand fir). The activity has been demonstrated in cell-free stem extracts of A. grandis, was present in the cytoplasm, and required NAD+ as cofactor [1]. The enzyme is expressed constitutively at a high level, and is not inducible by wounding of the plant tissue [2].

[History]
* EC 1.2.1.74 created 2009, modified 2012

[References]
* Funk C and Croteau R. Diterpenoid resin acid biosynthesis in conifers: characterization of two cytochrome P450-dependent monooxygenases and an aldehyde dehydrogenase involved in abietic acid biosynthesis. Arch Biochem Biophys 308:258-66 (1994) PMID:8311462
* Funk C et al. Regulation of Oleoresinosis in Grand Fir (Abies grandis) (Coordinate Induction of Monoterpene and Diterpene Cyclases and Two Cytochrome P450-Dependent Diterpenoid Hydroxylases by Stem Wounding). Plant Physiol 106:999-1005 (1994) PMID:12232380
